ECH1
Organism: Homo sapiens

Complexes listed under this subunit:
ECH1 x3 [PDB; PDB:2vre, PDB:8sk6]
HT_DM_Cluster236: TNFAIP8, PAICS, ECH1, TIPE3, TIPE2, TIPE1, ECHDC1 [Compleat; PMID 22036573]